A drug

## Properties
Formula: C20H18N6O7S4. 2Na
Exact mass: 627.9915
Mol weight: 628.64

## Efficacy
Antibacterial, Cell wall biosynthesis inhibitor

## Targets
penicillin binding protein

## Pathways of the targets
Peptidoglycan biosynthesis (ko00550)

## Class
Antibacterial
DG01710  beta-Lactam antibiotic
DG01714  Cephalosporin skeleton group
DG01488  Cephem
DG01776  Third-generation cephalosporin
DG01804  Oxyimino beta-lactam

The drug described above: Cefodizime sodium (JP18)
KEGG drug D01863
Also called: Kenicef (TN); Neucef (TN)

## Classification
Anatomical Therapeutic Chemical (ATC) classification > J ANTIINFECTIVES FOR SYSTEMIC USE > J01 ANTIBACTERIALS FOR SYSTEMIC USE > J01D OTHER BETA-LACTAM ANTIBACTERIALS > J01DD Third-generation cephalosporins > J01DD09 Cefodizime
Drug groups > Antibacterial > DG01710  beta-Lactam antibiotic > DG01714  Cephalosporin skeleton group > DG01488  Cephem > DG00578  Cefodizime
Drug groups > Antibacterial > DG01776  Third-generation cephalosporin > DG00578  Cefodizime
Drug groups > Antibacterial > DG01804  Oxyimino beta-lactam > DG00578  Cefodizime
Antimicrobials > Antibacterials > Cell wall biosynthesis inhibitor, beta-lactam > Third-generation cephalosporin
Drugs listed in the Japanese Pharmacopoeia > Chemicals

## Comment
ATC code: J01DD09
Chemical structure group: DG00578

## Cross-references
CAS: 86329-79-5
PubChem: 7848925
ChEBI: 31372
LigandBox: D01863
NIKKAJI: J354.986K
